# SaeR regulon

Organism: Staphylococcus carnosus subsp. carnosus TM300
Source: RegPrecise 3
Regulator type: Transcription factor
Regulation mode: activator
Size: 7 genes in 2 operons
Method: comparative genomics reconstruction; positions are relative to the first gene's start codon

Regulated operons:
Operon Sca_1510-sbi
  Site: ATTAATATTCTGTTAA at -50 (score 4.9)
  Sca_1510: hypothetical protein
  sbi (Sca_1511): IgG-binding protein SBI
Operon saeP-saeQ-saeR-saeR-saeS
  Site: ATTAATAAATAGTTAA at -88 (score 5.8)
  saeP (Sca_0350): hypothetical protein SaeP
  saeQ (Sca_0351): hypothetical protein SaeQ
  saeR (Sca_0352): response regulator SaeR
  saeR (Sca_0352a): response regulator SaeR
  saeS (Sca_0353): histidine protein kinase SaeS

Biological process: Virulence
Effector: SaeS, sensor histidine kinase
Regulator family: OmpR
Regulator locus tag: Sca_0352
Regulog: SaeR - Staphylococcaceae
